# CENPN (centromere protein N)

Organism: Homo sapiens
Source: CollecTRI2
Regulator class: candidate transcription cofactor
Content: signed links from curated resources and from text mining of abstracts (ExTRI2); counts in brackets are statements of an increase or a decrease

Activated targets (9):
- CCND1 (cyclin D1): ExTRI2 (3 up, 0 down); PMID 37127048, 33987018, 31333790
- CDK2 (cyclin dependent kinase 2): ExTRI2 (3 up, 0 down); PMID 37127048, 33987018, 31333790
- CDK4 (cyclin dependent kinase 4): ExTRI2 (2 up, 0 down); PMID 33987018, 31333790
- DCTN6 (dynactin subunit 6): ExTRI2; PMID 33987018
- E2F1 (E2F transcription factor 1): ExTRI2; PMID 33987018
- MYC (MYC proto-oncogene, bHLH transcription factor): ExTRI2; PMID 33987018
- RB1 (RB transcriptional corepressor 1): ExTRI2; PMID 33987018
- SLC2A1 (solute carrier family 2 member 1): ExTRI2; PMID 37127048
- TP53 (tumor protein p53): ExTRI2; PMID 33987018

Repressed targets (5):
- CDKN1A (cyclin dependent kinase inhibitor 1A): ExTRI2 (1 up, 1 down); PMID 31333790, 33987018
- VAMP8 (vesicle associated membrane protein 8): ExTRI2 (1 up, 3 down); PMID 37776538
- CDKN1B (cyclin dependent kinase inhibitor 1B): ExTRI2; PMID 31333790
- AKT1 (AKT serine/threonine kinase 1): ExTRI2 (1 up, 1 down); PMID 37940975
- MTOR (mechanistic target of rapamycin kinase): ExTRI2 (1 up, 1 down); PMID 37940975

Targets with no sign in the literature, given a positive sign by the database's default rules (3):
- SNAI1 (snail family transcriptional repressor 1): ExTRI2; PMID 35150399
- POU5F1 (POU class 5 homeobox 1): ExTRI2; PMID 35150399
- CASP3 (caspase 3): ExTRI2; PMID 35150399
